Reaction: (S)-linalool = (2E)-geraniol
Mass and charge balanced.
Compounds:
- (S)-linalool (MNXM1106990; chebi:98), C10H18O, charge 0, SMILES C=C[C@@](C)(O)CCC=C(C)C
- (2E)-geraniol (MNXM740315; chebi:17447), C10H18O, charge 0, SMILES CC(C)=CCC/C(C)=C/CO

The same reaction in each source database:
- KEGG: Geraniol <=> (+)-Linalool
- MetaCyc: geraniol <=> (3S)-linalool
- Rhea: (2E)-geraniol = (S)-linalool
- ModelSEED: Geraniol = (+)-Linalool

Names: geraniol hydroxymutase; R09708; geraniol isomerase; RXN-12336.p
EC numbers: 5.4.4.4 (geraniol isomerase)
Source identifiers: KEGG R09708, MetaCyc RXN-12336, Rhea 30715, ModelSEED rxn16554, ModelSEED rxn22783
MetaNetX MNXR113120
